MNXR187254: reaction in the MetaNetX namespace

Reaction: Gibberellin A4 + CO2 + 4 Flavin + 6 H2O = gibberellin A14 + 4 Reduced flavin + 4 O2
Not balanced or not checked.
Compounds:
- Gibberellin A4 (MNXM1364183; keggC:C11864), C19H24O5, charge 0, SMILES C=C1C[C@]23C[C@H]1CC[C@H]2[C@@]12CC[C@H](O)[C@](C)(C(=O)O1)[C@H]2[C@@H]3C(=O)O
- CO2 (MNXM13; chebi:16526), CO2, charge 0, SMILES O=C=O
- Flavin (MNXM729101; seedM:cpd11630), C12H9N4O2*, charge 0, SMILES [*]N1C2=CC(C)=C(C)C=C2N=C2C(=O)NC(=O)N=C21
- H2O (WATER; mnx:WATER), H2O, charge 0, SMILES [H]O[H]
- gibberellin A14 (MNXM3604; chebi:143961), C20H26O5, charge -2, SMILES C=C1C[C@]23C[C@H]1CC[C@H]2[C@]1(C)CC[C@H](O)[C@@](C)(C(=O)[O-])[C@H]1[C@@H]3C(=O)[O-]
- Reduced flavin (MNXM728242; seedM:cpd21035), C12H11N4O2*, charge 0, SMILES [*]N1C2=CC(C)=C(C)C=C2NC2C(=O)NC(=O)N=C21
- O2 (MNXM735438; chebi:15379), O2, charge 0, SMILES O=O

The same reaction in each source database:
- ModelSEED rxn47071: 4 O2 + Gibberellin A14 + 4 Reduced flavin = 6 H2O + CO2 + 3 H+ + Gibberellin A4 + 4 Flavin
